Ortholog: fms-related tyrosine kinase 3
KEGG ortholog K05092
Symbol: FLT3, FLK2, CD135
EC: 2.7.10.1

Pathways
  MAPK signaling pathway (map04010)
  Ras signaling pathway (map04014)
  PI3K-Akt signaling pathway (map04151)
  Hematopoietic cell lineage (map04640)
  Pathways in cancer (map05200)
  Transcriptional misregulation in cancer (map05202)
  Acute myeloid leukemia (map05221)
  Central carbon metabolism in cancer (map05230)

Diseases
  Acute myeloid leukemia (H00003)
  Chronic myelomonocytic leukemia (H02411)
  Atypical chronic myeloid leukemia (H02412)

Functional classification
  KEGG Orthology (KO) > Brite Hierarchies > Protein families: metabolism > Protein kinases
  KEGG Orthology (KO) > Brite Hierarchies > Protein families: signaling and cellular processes > CD molecules
  Enzymes > 2. Transferases > 2.7  Transferring phosphorus-containing groups > 2.7.10  Protein-tyrosine kinases > 2.7.10.1  receptor protein-tyrosine kinase
  Protein kinases > Receptor tyrosine kinases (RTK) > PDGFR family [OT]
  CD molecules > Proteins

Genes in model organisms
  Homo sapiens (human): FLT3
  Mus musculus (house mouse): Flt3
  Rattus norvegicus (rat): Flt3

References
  Small D et al. STK-1, the human homolog of Flk-2/Flt-3, is selectively expressed in CD34+ human bone marrow cells and is involved in the proliferation of early progenitor/stem cells. Proc Natl Acad Sci U S A 91:459-63 (1994) PMID:7507245
  Meshinchi S and Appelbaum FR. Structural and functional alterations of FLT3 in acute myeloid leukemia. Clin Cancer Res 15:4263-9 (2009) doi:10.1158/1078-0432.CCR-08-1123
